PTGS1 (Homo sapiens): relations recorded in Comparative Toxicogenomics Database
Pathway Commons computed the links between genes from records about chemicals. Many just mean that two genes share a chemical or a treatment in the cited papers.

PTGS1 catalyses a step that follows the step catalysed by CES1 [PMID 20933508, 21049984]; CES2 [PMID 20933508, 21049984]; CYP1A1 [PMID 11159734, 19879933]; CYP1B1 [PMID 11159734, 19879933]; CYP3A4 [PMID 2509067, 11159734]; FADS1 [PMID 20933508]; PLA2G5 [PMID 9495842, 20933508]; TP53 [PMID 11159734, 29471073].
PTGS1 catalyses a step that precedes the step catalysed by ABCC4 [PMID 10231640, 10718109, 14508638, 16894348, 17084486, 19751497 and 2 more]; APP [PMID 10231640, 10718109, 14508638, 16894348, 17084486, 19751497 and 1 more]; CGA [PMID 10231640, 10718109, 14508638, 16894348, 17084486, 19751497 and 2 more]; CYP1A1 [PMID 10874126, 16386710]; CYP26A1 [PMID 12091498, 16386710, 17460545, 25492813]; CYP2C8 [PMID 10874126, 16386710]; CYP2C9 [PMID 10874126, 16386710]; CYP3A4 [PMID 10874126, 16386710]; CYP4A11 [PMID 10231640, 10718109, 14508638, 16894348, 17084486, 19751497 and 1 more]; EGFR [PMID 10231640, 10718109, 14508638, 16213893, 16894348, 17084486 and 1 more]; F2 [PMID 10231640, 10718109, 14508638, 16894348, 17084486, 19751497 and 1 more]; IL1B [PMID 10231640, 10718109, 11882577, 12681956, 14508638, 15180920 and 7 more]; IL4 [PMID 10231640, 10718109, 14508638, 16894348, 17084486, 19751497 and 3 more]; PLA2G4A [PMID 10231640, 10718109, 14508638, 16894348, 17084486, 19751497 and 1 more]; PTGS2 [PMID 1380156, 4514999, 4521806, 4776443, 7947975, 9139685 and 9 more]; TNF [PMID 10231640, 10718109, 14508638, 16784723, 16894348, 17084486 and 6 more].
PTGS1 changes the state of AKR1C3 [PMID 16386710, 32588086]; ALB [PMID 16386710, 16569428, 16608438, 17184834, 17217919]; AMBP [PMID 16386710, 16461020]; ANGPT2 [PMID 16386710, 17170094]; APOA2 [PMID 8668150, 16386710]; APOD [PMID 16386710, 28182653]; APP [PMID 16386710, 17199430, 19476501]; AREG [PMID 16386710, 17763283]; ATF1 [PMID 10231640, 10718109, 12164941, 14508638, 16894348, 17084486 and 1 more]; ATF3 [PMID 10231640, 10718109, 14508638, 16894348, 17084486, 19751497 and 1 more]; ATG12 [PMID 16386710, 28978663]; ATG5 [PMID 16386710, 28978663]; BAX [PMID 10231640, 10718109, 14508638, 16242776, 16386710, 16894348 and 2 more]; BID [PMID 16386710, 18098270]; BTG2 [PMID 16386710, 16782888]; CAMK2G [PMID 16386710, 17431504]; CASP3 [PMID 10231640, 10718109, 14508638, 15703382, 16135400, 16242776 and 15 more]; CASP7 [PMID 16166294, 16386710]; CASP8 [PMID 16135400, 16242776, 16386710, 18098270]; CASP9 [PMID 10231640, 10718109, 14508638, 16166294, 16386710, 16826196 and 6 more]; CCL2 [PMID 10231640, 10718109, 14508638, 16894348, 17084486, 19751497 and 1 more]; CCL3 [PMID 10231640, 10718109, 14508638, 16894348, 17084486, 19751497 and 1 more]; CCL4 [PMID 10231640, 10718109, 14508638, 16894348, 17084486, 19751497 and 1 more]; CCNA2 [PMID 12012012, 16386710]; CCNE1 [PMID 16386710, 16765349, 16766008].
PTGS1 changes the state of CCNH [PMID 16386710, 16935935]; CD1D [PMID 16386710, 17392484]; CDK2 [PMID 12012012, 16386710, 16765349, 16766008]; CEBPA [PMID 16226872, 16325577, 16386710, 16608438]; CEBPB [PMID 16352814, 16386710, 17656649, 19690170]; CEBPE [PMID 16386710, 17431504]; CRABP2 [PMID 15958702, 16386710, 16919229, 16979656, 17387344]; CREB1 [PMID 10231640, 10718109, 12164941, 14508638, 16894348, 17084486 and 1 more]; CREBBP [PMID 16386710, 16417649, 16757381, 17307735]; CRIPTO [PMID 16386710, 16954206]; CRIPTO3 [PMID 16386710, 16954206]; CXCL10 [PMID 10231640, 10718109, 14508638, 16894348, 17084486, 19751497 and 1 more]; CXCL12 [PMID 16386710, 17656649]; CXCL16 [PMID 16142401, 16386710]; CXCL8 [PMID 10231640, 10718109, 14508638, 16386710, 16894348, 17084486 and 7 more]; CYP19A1 [PMID 10231640, 10718109, 14508638, 16894348, 17084486, 19001523 and 3 more]; CYP26A1 [PMID 16386710, 21906690]; CYP26B1 [PMID 16386710, 21906690]; CYP26C1 [PMID 16386710, 21906690]; CYP7A1 [PMID 16386710, 30709899]; DAXX [PMID 16386710, 19690170]; DDIT3 [PMID 10231640, 10718109, 14508638, 16894348, 17084486, 17709599 and 1 more]; DFFA [PMID 16386710, 17701358, 17960384]; DPYSL2 [PMID 16386710, 17229153]; DRD2 [PMID 16386710, 26655721].
PTGS1 changes the state of EP300 [PMID 10231640, 10718109, 14508638, 16894348, 17084486, 19751497 and 1 more]; ESRRA [PMID 10231640, 10718109, 14508638, 16894348, 17084486, 19751497 and 1 more]; FOLR2 [PMID 16386710, 16740727]; FOS [PMID 16386710, 30709899]; GDNF [PMID 16386710, 16849523]; H3-4 [PMID 15959780, 16386710]; H4C1 [PMID 16386710, 17079450]; H4C11 [PMID 16386710, 17079450]; H4C12 [PMID 16386710, 17079450]; H4C13 [PMID 16386710, 17079450]; H4C14 [PMID 16386710, 17079450]; H4C15 [PMID 16386710, 17079450]; H4C16 [PMID 16386710, 17079450]; H4C2 [PMID 16386710, 17079450]; H4C3 [PMID 16386710, 17079450]; H4C4 [PMID 16386710, 17079450]; H4C5 [PMID 16386710, 17079450]; H4C6 [PMID 16386710, 17079450]; H4C8 [PMID 16386710, 17079450]; H4C9 [PMID 16386710, 17079450]; HAS2 [PMID 16386710, 17307735]; HGF [PMID 11223164, 16386710, 17170094]; HIF1A [PMID 10231640, 10718109, 14508638, 16894348, 17084486, 19751497 and 1 more]; HNF4A [PMID 16386710, 30709899]; HPGD [PMID 10231640, 10718109, 14508638, 16894348, 17084486, 19751497 and 1 more].
PTGS1 changes the state of IFNG [PMID 11970994, 16386710, 16872382]; IGF2 [PMID 16386710, 16680587]; IGF2R [PMID 16386710, 16680587]; IL10 [PMID 16386710, 16872382, 17209053]; IL12A [PMID 10231640, 10718109, 11369638, 14508638, 16386710, 16894348 and 3 more]; IL12B [PMID 10231640, 10718109, 11369638, 14508638, 16386710, 16894348 and 3 more]; IL13 [PMID 10231640, 10718109, 14508638, 15788148, 16894348, 17084486 and 1 more]; IL1B [PMID 16386710, 26892147]; IL2 [PMID 12421932, 16386710]; IL4 [PMID 10231640, 10718109, 14508638, 15788148, 16386710, 16872382 and 3 more]; IL5 [PMID 10231640, 10718109, 14508638, 15788148, 16894348, 17084486 and 1 more]; IL6 [PMID 10231640, 10718109, 14508638, 15379866, 16386710, 16894348 and 6 more]; INS [PMID 16386710, 16473924]; IRF1 [PMID 16386710, 16530516]; ITGAV [PMID 11369141, 11718225, 16386710]; ITGB1 [PMID 11369141, 11718225, 16386710]; JUN [PMID 16386710, 30709899]; LCN1 [PMID 16386710, 16461020]; LCN2 [PMID 16386710, 16671099]; MAPT [PMID 16386710, 16417947, 26655721]; MED1 [PMID 16386710, 17307735]; MIR223 [PMID 16325577, 16386710]; MMP2 [PMID 16386710, 21274875, 24374174]; MMP9 [PMID 10231640, 10718109, 14508638, 16894348, 17084486, 19751497 and 1 more]; NCOA1 [PMID 15578590, 16386710].
PTGS1 changes the state of NCOA2 [PMID 15578590, 16386710]; NCOA3 [PMID 15578590, 16386710, 16456540, 17307735]; NFIA [PMID 16325577, 16386710]; NOS2 [PMID 16386710, 17306764]; NPHS1 [PMID 12660332, 16386710]; NPM1 [PMID 16386710, 17318229]; NR1I3 [PMID 16386710, 31312845]; NR2F2 [PMID 10231640, 10718109, 14508638, 16894348, 17084486, 19001523 and 1 more]; NR4A1 [PMID 14592536, 16386710]; NR5A1 [PMID 10231640, 10718109, 14508638, 16894348, 17084486, 19001523 and 1 more]; NR6A1 [PMID 16386710, 16954206]; OBP2A [PMID 16386710, 16461020]; PARP1 [PMID 10231640, 10718109, 14508638, 14519626, 16168621, 16386710 and 8 more]; PAX3 [PMID 16386710, 17229153]; PCNA [PMID 16055921, 16386710]; PDK4 [PMID 16386710, 16757381]; PML [PMID 12130515, 16386710, 16935935, 28130038]; POU2F1 [PMID 16352814, 16386710]; PPARG [PMID 14506281, 16386710]; PPP2CA [PMID 16206244, 16386710]; PRAME [PMID 16179254, 16386710]; PRMT1 [PMID 16386710, 16782888]; PTGDR [PMID 9579725, 10231640, 10718109, 14508638, 16894348, 17084486 and 2 more]; PTGDS [PMID 16386710, 16461020, 22043816]; PTGER1 [PMID 10231640, 10718109, 14508638, 16894348, 17084486, 19751497 and 1 more].
PTGS1 changes the state of PTGER2 [PMID 10231640, 10718109, 14508638, 16894348, 17084486, 19751497 and 2 more]; PTGER3 [PMID 10231640, 10718109, 14508638, 16894348, 17084486, 17242161 and 2 more]; PTGS2 [PMID 10231640, 10718109, 12164941, 14508638, 16894348, 17084486 and 1 more]; PTK2 [PMID 10231640, 10718109, 11369141, 12431242, 12837940, 14508638 and 28 more]; RARA [PMID 1318502, 12130515, 14592536, 15171703, 15578590, 16055921 and 14 more]; RARB [PMID 15958702, 15959780, 16386710, 16740727, 17079450, 17387344 and 1 more]; RARG [PMID 1318502, 9144408, 12504905, 15615532, 16386710, 16417947 and 8 more]; RB1 [PMID 16226872, 16386710]; RBL2 [PMID 16206244, 16386710]; RBP1 [PMID 16386710, 17079450]; RBP4 [PMID 16386710, 16461020]; RORB [PMID 16386710, 31195007]; RXRA [PMID 14592536, 15171703, 16386710, 16757381, 16946489, 17306764 and 6 more]; RXRB [PMID 15958702, 16386710, 23843199]; RXRG [PMID 16386710, 23843199]; SAT1 [PMID 14506281, 16386710]; SCN2A [PMID 16386710, 26655721]; SIN3A [PMID 16386710, 16782888]; SIRT1 [PMID 10231640, 10718109, 14508638, 16894348, 17084486, 19751497 and 1 more]; SLCO1A2 [PMID 16386710, 22474172]; SNAP25 [PMID 16386710, 26655721]; SP1 [PMID 16386710, 16740727, 16757381, 17307735]; SPI1 [PMID 16352814, 16386710]; SPTAN1 [PMID 16386710, 16826196]; STAR [PMID 10231640, 10718109, 14508638, 16894348, 17084486, 19001523 and 1 more].
PTGS1 changes the state of TFAP2A [PMID 16386710, 17229153, 17318229]; TGFA [PMID 16386710, 16473924]; TGFB1 [PMID 16386710, 17098229]; TGFB2 [PMID 15970678, 16386710, 16473924]; THRB [PMID 16386710, 31566444]; TNF [PMID 10231640, 10718109, 14508638, 15379866, 16894348, 17084486 and 5 more]; TP53 [PMID 10231640, 10718109, 14508638, 15674351, 16386710, 16894348 and 3 more]; TUBB3 [PMID 16386710, 26655721]; VDR [PMID 16386710, 22474172]; VEGFA [PMID 10231640, 10718109, 14508638, 16096774, 16116481, 16386710 and 6 more]; WT1 [PMID 10231640, 10718109, 14508638, 16894348, 17084486, 19001523 and 1 more]; XAF1 [PMID 16386710, 16530516]; ZMYND8 [PMID 16386710, 26655721].
PTGS1 controls consumption of 3-methyl-3H-imidazo[4,5-f]quinolin-2-amine [PMID 11159734]; 4,4'-methylene-bis-(2-chloroaniline) [PMID 11159734]; Benzo[a]pyrene-7,8-diol [PMID 11159734]; MeIQx [PMID 11159734]; PhIP [PMID 11159734]; arachidonic acid [PMID 9266823, 10718109, 12538810, 12545150, 16141368, 20933508]; benzidine [PMID 11159734]; biphenyl-4-amine [PMID 11159734].
PTGS1 controls expression of CDKN1A [PMID 20404564].
PTGS1 controls production of 12-HHTrE [PMID 20933508]; all-trans-retinoic acid [PMID 16386710]; prostaglandin E2 [PMID 10231640, 10718109, 14508638, 16894348, 17084486, 19751497]; thromboxane A2 [PMID 16150050]; thromboxane B2 [PMID 20933508].
PTGS1 has its expression controlled by IL1A; INS [PMID 28628672]; NOG [PMID 27188386].
PTGS1 has its state changed by SLC22A6 [PMID 9146894, 12388633]; SLC22A9 [PMID 9146894, 12388633].
PTGS1 is affected by (-)-epigallocatechin 3-gallate [PMID 20816778]; (R)-amygdalin [PMID 33149750]; (S)-naringenin [PMID 24561720]; 1,4-phenylenediamine [PMID 18571826]; 1-O-palmitoyl-2-O-(5-oxovaleryl)-sn-glycero-3-phosphocholine [PMID 16386258]; 17alpha-ethynylestradiol [PMID 17557909, 18936297, 20170705, 26865667]; 17beta-estradiol [PMID 17404688, 20660070, 22574217, 24349563, 31614463]; 2,2',4,4'-Tetrabromodiphenyl ether [PMID 25305463, 25614096, 26808241, 27291303]; 2,2',5,5'-tetrachlorobiphenyl [PMID 36804509]; 3-isobutyl-1-methyl-7H-xanthine [PMID 28628672]; 5-aza-2'-deoxycytidine [PMID 23300844]; 8-Br-cAMP [PMID 22079614]; 9-cis-retinoic acid [PMID 15982314]; Aflatoxin B2 alpha [PMID 30157460]; Arsenic Trioxide [PMID 18354491, 26705709]; Benzoylpaeoniflorin [PMID 33149750]; D-penicillamine [PMID 22843330]; DDT [PMID 25014179]; Dipyrone [PMID 11852909, 12242329, 16141368]; DuP 697 [PMID 21163909]; Flupenthixol [PMID 8897462]; Glucose [PMID 32942007]; N(alpha)-methyl-L-tryptophan [PMID 31054353]; NS-398 [PMID 9258749, 11321505, 15155531, 15843042, 25645360]; Phosphorus [PMID 17715259].
PTGS1 is affected by Platelet Activating Factor [PMID 16386258]; Resveratrol [PMID 8985016, 9785383, 10594344, 10653606, 10791687, 11321505 and 12 more]; SC-58125 [PMID 9146894]; SC560 [PMID 11250881, 12163478, 14633654, 15379866, 15718289, 15964185 and 14 more]; Vanadium [PMID 25398544]; Zinc deficiency [PMID 18356318]; acetaldehyde [PMID 17050345]; acetylsalicylic acid [PMID 8648609, 11376495, 11577463, 12242329, 12852481, 15843042 and 12 more]; acrolein [PMID 32699268]; all-trans-4-oxoretinoic acid [PMID 15982314]; all-trans-retinoic acid [PMID 15982314, 16129123, 16894348, 18354491, 23830798, 33167477]; alpha-pinene [PMID 32699268]; aminophenazone [PMID 16141368]; antipyrine [PMID 16141368]; arachidonic acid [PMID 11755111, 19751497, 21163909]; aristolochic acid A [PMID 33212167]; atrazine [PMID 22378314]; benzo[a]pyrene [PMID 27901495, 30157460]; benzo[e]pyrene [PMID 30157460]; bis(2-ethylhexyl) phthalate [PMID 31163220]; bisphenol A [PMID 20170705, 21786754, 22718145, 25181051, 27685785, 28628672 and 1 more]; bupivacaine [PMID 18165598]; butyric acid [PMID 17928716, 34581912]; cadmium dichloride [PMID 25645360]; cadmium sulfide [PMID 27866839].
PTGS1 is affected by calcitriol [PMID 16129123, 18242698]; celastrol [PMID 25477506]; celecoxib [PMID 16141368]; cisplatin [PMID 23300844, 27594783]; cobalt dichloride [PMID 19320972]; curcumin [PMID 20816778]; cyfluthrin [PMID 31330490]; dexamethasone [PMID 15167967, 20032058, 21041162, 25047013, 28628672]; diclofenac [PMID 9258749, 12242329, 16141368, 19031110, 24412305, 32220568]; dimethyl sulfoxide [PMID 21878375]; dimethylarsinous acid [PMID 23487506]; dioxygen [PMID 35883890]; donepezil hydrochloride [PMID 29777723]; dorsomorphin [PMID 27188386]; doxorubicin [PMID 29803840, 30031762]; enniatin [PMID 30227181]; entinostat [PMID 27188386]; etodolac [PMID 9146894]; ferulic acid [PMID 20816778]; flurbiprofen [PMID 9233713, 9258749, 18848576]; geldanamycin [PMID 26705709]; gemcitabine [PMID 17039268]; genistein [PMID 20816778, 26865667, 34942354]; gold molecular entity [PMID 34973136]; ibuprofen [PMID 12242329, 16141368, 17164136, 18848576].
PTGS1 is affected by indometacin [PMID 8985016, 9258749, 11239499, 11376495, 11852909, 12242329 and 22 more]; isoliquiritigenin [PMID 25094029]; isotretinoin [PMID 15982314]; ivermectin [PMID 32959892]; ketorolac [PMID 17175104]; lipopolysaccharide [PMID 22777745, 24211328, 31121907, 33149750]; lornoxicam [PMID 10450786]; mercury dibromide [PMID 26272509, 27188386]; methapyrilene [PMID 30157460]; methylarsonous acid [PMID 22108045, 23487506, 25177542]; methylmercury chloride [PMID 28001369]; mifepristone [PMID 17584828, 25972201]; naproxen [PMID 9258749, 15198071, 17164136]; nimesulide [PMID 15482327]; ozone [PMID 32699268]; p-chloromercuribenzoic acid [PMID 26272509, 27188386]; paeoniflorin [PMID 33149750]; panobinostat [PMID 26272509, 27188386]; paracetamol [PMID 11113024, 12242329, 15263079, 16141368, 16172162, 17175104 and 2 more]; paraquat [PMID 22996356]; paricalcitol [PMID 17715259]; phenacetin [PMID 16141368, 17606472]; phenylmercury acetate [PMID 26272509, 27188386]; potassium dichromate [PMID 18332044]; progesterone [PMID 17404688, 20660070, 20726854, 21795739].
PTGS1 is affected by quartz [PMID 27917503]; quercetin [PMID 15155531, 16552572, 22996356]; rivastigmine [PMID 29777723]; rofecoxib [PMID 11321505, 16141368, 17175104]; silicon dioxide [PMID 25895662]; sodium arsenite [PMID 34032870]; sodium dichromate [PMID 17685462]; sodium fluoride [PMID 29777723]; succimer [PMID 26378955]; sulforaphane [PMID 31838189]; sulindac sulfide [PMID 11245490]; thiostrepton [PMID 22321511]; thymoquinone [PMID 32220568]; trichostatin A [PMID 15901671, 24935251]; triclosan [PMID 30510588]; troglitazone [PMID 19631733]; usnic acid [PMID 22777745]; valproic acid [PMID 25979313, 28001369]; volatile organic compound [PMID 32699268]; vorinostat [PMID 27188386]; zinc pyrithione [PMID 21424779].